RHEA:16445: 2-hydroxyisoflavanone dehydratase

Enzyme classification: EC 4.2.1.105, 2-hydroxyisoflavanone dehydratase
Equation: (2R,3S)-2,4',7-trihydroxyisoflavanone = daidzein + H2O + H(+)
Left side:
- (2R,3S)-2,4',7-trihydroxyisoflavanone: CHEBI:63325; formula C15H12O5, charge 0; SMILES O=C1c2ccc(O)cc2O[C@@H](O)[C@@H]1c1ccc(O)cc1
Right side:
- daidzein [daidzein(1−)]: CHEBI:77764; formula C15H9O4, charge -1; SMILES O=c1c(-c2ccc(O)cc2)coc2cc([O-])ccc12
- H2O [water]: CHEBI:15377; formula H2O, charge 0; SMILES O
- H(+) [hydron]: CHEBI:15378; formula H, charge 1; SMILES [H+]
Reaction SMILES (left to right): O=C1C2=C(C=C(O)C=C2)O[C@@H](O)[C@@H]1C1=CC=C(O)C=C1>>O=C1C(C2=CC=C(O)C=C2)=COC2=C1C=CC([O-])=C2.[H]O[H].[H+]
Status: approved, chemically balanced.
Gene Ontology function: GO:0033987 2-hydroxyisoflavanone dehydratase activity
Cross-references: MetaCyc RXN-3284; KEGG R07317

Enzymes curated in Swiss-Prot (2 proteins, 2 organisms):
- Glycine max (Soybean) (Glycine hispida): HIDH, 2-hydroxyisoflavanone dehydratase (Q5NUF3; experimental; PMID:15734910)
- Glycyrrhiza echinata (Licorice): HIDM, 2-hydroxyisoflavanone dehydratase (Q5NUF4; experimental; PMID:15734910)

Literature: PMID:15734910
